MNXR193170: reaction in the MetaNetX namespace

Reaction: acetyl-CoA + 2,5-seco-3,4-dinorandrost-1,5,17-trione = 4-hydroxy-1,17-dioxo-2,3-seco-androstan-3-oyl-CoA
Mass and charge balanced.

The same reaction in each source database:
- MetaCyc RXN-21492: 4-hydroxy-1,17-dioxo-2,3-seco-androstan-3-oyl-CoA => 2,5-seco-3,4-dinorandrost-1,5,17-trione + acetyl-CoA
